L-leucine biosynthesis in Bradyrhizobium sp. (strain ORS 278)

Class: Amino-acid biosynthesis

Sub-pathway: L-leucine from 3-methyl-2-oxobutanoate
Step 1 of 4: 2-isopropylmalate synthase, gene leuA (BRADO5528), UniProt A4YZ76, EC 2.3.3.13
  3-methyl-2-oxobutanoate + acetyl-CoA + H2O = (2S)-2-isopropylmalate + CoA + H(+) [RHEA:21524]
  Cofactors: Mn(2+)
  Location: Cytoplasm
  Function: Catalyzes the condensation of the acetyl group of acetyl-CoA with 3-methyl-2-oxobutanoate (2-ketoisovalerate) to form 3-carboxy-3-hydroxy-4-methylpentanoate (2-isopropylmalate).
  Evidence for the pathway: by sequence model
